armc9 (ZFIN:ZDB-GENE-100922-67)
GO-CAM causal activity model. Organism: Danio rerio.

Annotated activities:
- armc9 acts causally upstream of or within cilium assembly [mutant phenotype: PMID 28625504]